MNXR97115: DAGK hs 16 0 18 0

Reaction: Diacylglycerol (homo sapiens, C16:0, C18:0) cytosol (MNXM146143) + ATP (MNXM3) = Pa hs 16 0 18 0 (MNXM147250) + ADP (MNXM40333)
Not balanced or not checked.

The same reaction in each source database:
- BiGG DAGK_hs_16_0_18_0 (DAGK hs 16 0 18 0): ATP C10H12N5O13P3 + Diacylglycerol (homo sapiens, C16:0, C18:0) cytosol = ADP C10H12N5O10P2 + H+ + Pa hs 16 0 18 0[c]
